ifit10 (ZFIN:ZDB-GENE-121214-248)
GO-CAM causal activity model. Organism: Danio rerio.

Annotated activities:
- ifit10 acts causally upstream of or within defense response to virus [direct assay: PMID 24950240]